Adrenomedullin
Rattus norvegicus, Comparative Toxicogenomics Database, MeSH D053607

Effects on cell and tissue processes:
- Adrenomedullin inhibits the reaction [lead chloride results in increased lipid catabolic process], in Liver (PMID 17503410)
